L-arginine degradation via ADI pathway in Actinobacillus pleuropneumoniae serotype 7 (strain AP76)

Class: Amino-acid degradation

Sub-pathway: carbamoyl phosphate from L-arginine
Step 2 of 2: Ornithine carbamoyltransferase, gene arcB (APP7_1368), UniProt B3GY96, EC 2.1.3.3
  carbamoyl phosphate + L-ornithine = L-citrulline + phosphate + H(+) [RHEA:19513]
  Location: Cytoplasm
  Function: Reversibly catalyzes the transfer of the carbamoyl group from carbamoyl phosphate (CP) to the N(epsilon) atom of ornithine (ORN) to produce L-citrulline.
  Evidence for the pathway: by sequence model
